Zfp354c (MGI:MGI:1353621)
GO-CAM causal activity model. Organism: Mus musculus.

Other statements:
- Zfp354c (located in nucleus (part of mesenchymal stem cell)) [direct assay: PMID 12070276]